Organism: Homo sapiens

Regulation collected from pathway and interaction resources:
1. AR (Androgen receptor) regulates transcription of [this gene product] [HTRIdb; PMID 20610535]

Intercellular roles and location: intracellular

Target: SAMD12
Identifier: Q8N8I0
Protein name: Sterile alpha motif domain-containing protein 12